ASCC2 (activating signal cointegrator 1 complex subunit 2)
Signalling relations curated in SPIKE. Organism: Homo sapiens.

Interacts with: MYH9 (IP) [PMID 16169070]; EEF1D (IP) [PMID 16169070]; RADIL (Y2H) [PMID 16169070]; TBC1D17 (IP) [PMID 16169070]; FUNDC2 (IP) [PMID 16169070]; SNRPB (IP) [PMID 16169070]; URM1 (Y2H) [PMID 16169070, 17145710]; OLA1 (Y2H) [PMID 16169070, 17145710]; DEAF1 (IP) [PMID 16169070]; FAF1 (IP) [PMID 16169070]; CKAP4 (IP) [PMID 16169070]; IMMT (IP) [PMID 16169070, 16713569]; GFER (IP) [PMID 16169070]; RPLP1 (IP) [PMID 16169070]; RPA1 (IP) [PMID 16169070]; ASS1 (IP) [PMID 16169070]; GTF3C1 (IP) [PMID 16169070]; IGSF9 (IP) [PMID 16169070]; ELAC2 (IP) [PMID 16169070]; PJA1 (IP) [PMID 16169070]; RNF11 (Y2H) [PMID 15231748]; PIK3CD (IP) [PMID 16169070]; PIN4 (IP) [PMID 16169070]; POLDIP2 (IP) [PMID 16169070]; AKR1A1 (Y2H) [PMID 16169070]
Interacts with: POLA2 (IP) [PMID 16169070]; KDM1A (IP) [PMID 16169070]; SNW1 (IP) [PMID 16169070]; CUTC (IP) [PMID 16169070]; MED31 (IP) [PMID 16169070]; GNL3 (IP) [PMID 16169070]; LPL (IP) [PMID 16169070]; FBP1 (IP) [PMID 16169070]